Type: small molecule
Organism: Homo sapiens

Targets:
[this small molecule] up-regulates the quantity of estrone (small molecule) as its precursor. PMID 27702664
[this small molecule] up-regulates the quantity of testosterone (small molecule) as its precursor. PMID 16166196

Regulator: androst-4-ene-3,17-dione
Identifier: CHEBI:16422